Curated chemical-gene interactions, Comparative Toxicogenomics Database
Organism: Homo sapiens

The compound results in decreased expression of mRNA:
- IL1B (PMID 30503853)

Interactions in context:
- the compound inhibits the reaction [[Particulate Matter co-treated with Methylene Chloride] results in increased expression of CXCL8 mRNA] (PMID 30503853)
- the compound promotes the reaction [[Particulate Matter co-treated with n-hexane] results in increased expression of IL1A mRNA] (PMID 30503853)
- the compound inhibits the reaction [[Particulate Matter co-treated with Methylene Chloride] results in increased expression of MMP1 mRNA] (PMID 30503853)
- the compound inhibits the reaction [[Particulate Matter co-treated with Methylene Chloride] results in increased expression of PTGS2 mRNA] (PMID 30503853)

Effects on cell and tissue processes:
- the compound inhibits the reaction [1-nitropyrene results in increased positive regulation of cytosolic calcium ion concentration], in Bronchi, Epithelial Cells, Cell Line (PMID 24904980)
- the compound inhibits the reaction [[Particulate Matter co-treated with Methylene Chloride] results in increased positive regulation of cytosolic calcium ion concentration], in Microvessels, Endothelial Cells, Cell Line (PMID 30503853)
- the compound inhibits the reaction [[Particulate Matter co-treated with n-hexane] results in increased positive regulation of cytosolic calcium ion concentration], in Microvessels, Endothelial Cells, Cell Line (PMID 30503853)

Compound: carazolol (MeSH C014382)
